Pectin degradation in Levilactobacillus brevis (strain ATCC 367 / BCRC 12310 / CIP 105137 / JCM 1170 / LMG 11437 / NCIMB 947 / NCTC 947) (Lactobacillus brevis)

Class: Glycan metabolism

Sub-pathway: 2-dehydro-3-deoxy-D-gluconate from pectin
Step 4 of 5: 4-deoxy-L-threo-5-hexosulose-uronate ketol-isomerase, gene kduI (LVIS_0127), UniProt Q03U25, EC 5.3.1.17
  5-dehydro-4-deoxy-D-glucuronate = 3-deoxy-D-glycero-2,5-hexodiulosonate [RHEA:23896]
  Cofactors: Zn(2+)
  Evidence for the pathway: by sequence model
